Ortholog: homeobox protein Nkx-6.2
KEGG ortholog K09350
Symbol: NKX6-2

Diseases
* Spastic ataxia (H01351)

Functional classification
* KEGG Orthology (KO) > Brite Hierarchies > Protein families: genetic information processing > Transcription factors
* Transcription factors > Eukaryotic type > Helix-turn-helix > Homeo domain ANTP: NKL

Genes in model organisms
* Homo sapiens (human): NKX6-2
* Mus musculus (house mouse): Nkx6-2
* Rattus norvegicus (rat): Nkx6-2
* Danio rerio (zebrafish): nkx6-2

References
* Sousa VH et al. Characterization of Nkx6-2-derived neocortical interneuron lineages. Cereb Cortex 19 Suppl 1:i1-10 (2009) doi:10.1093/cercor/bhp038
